ascorbate recycling (cytosolic) (MetaCyc pathway; reactions matched in BKMS-react)

1. 2 glutathione + dehydroascorbate = glutathione disulfide + ascorbate
   enzyme: adenylyl-sulfate reductase (glutathione) (EC 1.8.4.9) [Arabidopsis thaliana APR1, APR2, APR3]; glutathione dehydrogenase (ascorbate) (EC 1.8.5.1) [Homo sapiens CLIC1, GSTO1, GSTO2; Mus musculus Clic1, Gsto1, Gsto2; Saccharomyces cerevisiae S288C GTO1, ECM4; Arabidopsis thaliana DHAR1, DHAR2, DHAR3, DHAR4]
   note: natural substrates
   ids: KEGG R01108; MetaCyc 1.8.5.1-RXN; SABIO-RK 1372; BRENDA BR36971
2. 2 Ascorbate + Acceptor <=> 2 Monodehydroascorbate + Reduced acceptor
   enzyme: no enzyme assigned;  (EC 1.14)
   note: natural substrates, generic
   ids: KEGG R00645; MetaCyc RXN-10981
3. NADH + H+ + 2 monodehydroascorbate = NAD+ + 2 ascorbate
   enzyme:  (EC 1.6.5); monodehydroascorbate reductase (NADH) (EC 1.6.5.4) [Arabidopsis thaliana MDAR1, MDAR2, MDAR3, MDAR4, MDAR5]
   note: natural substrates
   ids: KEGG R00095; MetaCyc 1.6.5.4-RXN,RXN-3522_WOP; SABIO-RK 677; BRENDA BR36922
4. 2 monodehydroascorbate = L-ascorbate + L-dehydroascorbate
   enzyme:  (EC SPONTANEOUS); L-ascorbate peroxidase (EC 1.11.1.11) [Arabidopsis thaliana APX1, APX2, APX3, APX5, APX6, APXS, APXT]
   note: spontaneous   second step of two-step reaction (R00644, R09540+R03186); In this reaction the ascorbyl radical anion |FRAME: CPD-318| undergoes a spontaneous disproportionation reaction producing |FRAME: L-DEHYDRO-ASCORBATE| and |FRAME: ASCORBATE| (in |CITS: [11020669][16784232][17222174]|).; natural substrates
   ids: KEGG R03186; MetaCyc RXN-3523; BRENDA BR49584
5. NADPH + monodehydroascorbate = NADP+ + ascorbate
   enzyme:  (EC 1.6.5); monodehydroascorbate reductase (NADH) (EC 1.6.5.4) [Arabidopsis thaliana MDAR1, MDAR2, MDAR3, MDAR4, MDAR5]
   note: natural substrates
   ids: MetaCyc RXN-3522; BRENDA BS259465
6. L-ascorbate + NADP+ = dehydroascorbate + NADPH + H+
   enzyme: no enzyme assigned
   note: natural substrates
   ids: MetaCyc RXN-10980
Gene names in square brackets are Swiss-Prot proteins with that EC number.